Predicted biosynthetic pathway of SLs and abscisic acid
Target sites for chemical regulation of strigolactone signaling. Hidemitsu Nakamura, et al. Front Plant Sci. 2014;5:623. PMC4220635, F2

Predicted biosynthetic pathway of SLs and abscisic acid. In the SL biosynthetic pathway, D27 catalyzes the isomerization of all-trans-β-carotene (3) to 9-cis-β-carotene (4), and 9-cis-β-carotene (4) is converted to carlactone (5) by CCD7 and CCD8. Carlactone (5) would be oxidized by some enzymes including a cytochrome P450 monooxygenase MAX1 (CYP711A) and converted to SLs including 5DS. Abscisic acid is also synthesized from all-trans-β-carotene (3). In the abscisic acid biosynthetic pathway, 9-cis-epoxycarotenoid dioxygenase (NCED) catalyzes the cleavage of 9-cis-epoxycarotenoid at the 11–12 double bond to produce a precursor of ABA, xanthoxin.
